Compound: Farnesoyl-CoA
KEGG compound C02030

[Properties]
- Formula: C36H58N7O17P3S
- Exact mass: 985.2823
- Mol weight: 985.8687

[Cross-references]
- PubChem: 5124
- ChEBI: 28562
- NIKKAJI: J2.735.428I
